Curated chemical-gene interactions, Comparative Toxicogenomics Database
Organism: organism not stated

The compound results in decreased activity of protein:
- CASP9 (PMID 21801448)

Compound: acetyl-leucyl-glutamyl-histidyl-aspartal (MeSH C420218)
